omalizumab
Type: antibody, approved drug

Targets:
immunoglobulin heavy constant epsilon [IGHE] (antibody, binding; pKd 7.8; human; PMID 36167830)
immunoglobulin heavy constant epsilon [IGHE] (antibody, binding, selective; pKd 8.2; human; PMID 25200415)
immunoglobulin heavy constant epsilon [IGHE] (antibody, binding; pKd 7.6; human)